MNXR189331: Demethylation of tacrolimus to 31-O-desmethyl tacrolimus in hepatocytes

Reaction: S-adenosyl-L-homocysteine + H(+) + tacrolimus = S-adenosyl-L-methionine + 31-O-demethyl-FK-506
Mass and charge balanced.
Compounds:
- S-adenosyl-L-homocysteine (MNXM1102167; chebi:57856), C14H20N6O5S, charge 0, SMILES NC1=NC=NC2=C1N=CN2[C@@H]1O[C@H](CSCC[C@H]([NH3+])C(=O)[O-])[C@@H](O)[C@H]1O
- H(+) (MNXM1; mnx:PROTON), H, charge 1, SMILES [H+]
- tacrolimus (MNXM737805; metacycM:CPD-10016), C44H69NO12, charge 0, SMILES C=CC[C@@H]1/C=C(\C)C[C@H](C)C[C@H](OC)[C@H]2O[C@@](O)(C(=O)C(=O)N3CCCC[C@H]3C(=O)O[C@H](/C(C)=C/C3CC[C@@H](O)[C@H](OC)C3)[C@H](C)[C@@H](O)CC1=O)[C@H](C)C[C@@H]2OC
- S-adenosyl-L-methionine (MNXM1363767; chebi:59789), C15H23N6O5S, charge 1, SMILES C[S+](CC[C@H]([NH3+])C(=O)[O-])C[C@H]1O[C@@H](N2C=NC3=C2N=CN=C3N)[C@H](O)[C@@H]1O
- 31-O-demethyl-FK-506 (MNXM14645; metacycM:CPD-10014), C43H67NO12, charge 0, SMILES C=CC[C@@H]1/C=C(\C)C[C@H](C)C[C@H](OC)[C@H]2O[C@@](O)(C(=O)C(=O)N3CCCC[C@H]3C(=O)O[C@H](/C(C)=C/C3CC[C@@H](O)[C@H](O)C3)[C@H](C)[C@@H](O)CC1=O)[C@H](C)C[C@@H]2OC
EC numbers: 2.1.1.M100

The same reaction in each source database:
- BiGG 31DMThr (Demethylation of tacrolimus to 31-O-desmethyl tacrolimus in hepatocytes): S-Adenosyl-L-methionine + 31-DMT or M-II, 31-O-desmethyl tacrolimus = H+ + S-Adenosyl-L-homocysteine + Tacrolimus
- MetaCyc RXN-9383: S-adenosyl-L-methionine + 31-O-demethyl-FK-506 => H+ + tacrolimus + S-adenosyl-L-homocysteine
- ModelSEED rxn25531 (RXN-9383.c): S-Adenosyl-L-methionine + 31-O-demethylFK-506 = S-Adenosyl-homocysteine + H+ + FK506
